Curated chemical-gene interactions, Comparative Toxicogenomics Database
Organism: Mus musculus

The compound binds to protein:
- Drd1 (PMID 11226678)

Interactions in context:
- the compound inhibits the reaction [ADCY5 protein affects the susceptibility to Clozapine] (PMID 12223546)
- the compound inhibits the reaction [ADCY5 protein affects the susceptibility to Haloperidol] (PMID 12223546)
- the compound inhibits the reaction [1-(2-thienyl)-2-(methylamino)propane results in increased expression of AIF1 protein] (PMID 30922767)
- the compound inhibits the reaction [1-(2-thienyl)-2-(methylamino)propane results in increased expression of BAX protein] (PMID 30922767)
- the compound inhibits the reaction [1-(2-thienyl)-2-(methylamino)propane results in decreased expression of BCL2 protein] (PMID 30922767)
- the compound inhibits the reaction [Methamphetamine results in increased expression of CACNA2D1 mRNA] (PMID 20340177)
- the compound inhibits the reaction [Methamphetamine results in increased expression of CACNA2D1 protein] (PMID 20340177)
- the compound inhibits the reaction [1-(2-thienyl)-2-(methylamino)propane results in increased cleavage of CASP3 protein] (PMID 30922767)
- the compound inhibits the reaction [1-(2-thienyl)-2-(methylamino)propane results in increased expression of CD86 mRNA] (PMID 30922767)
- Amlodipine inhibits the reaction [the compound binds to DRD1 protein] (PMID 9533112)
- Diltiazem inhibits the reaction [the compound binds to DRD1 protein] (PMID 9533112)
- Flunarizine inhibits the reaction [the compound binds to DRD1 protein] (PMID 9533112)
- manidipine inhibits the reaction [the compound binds to DRD1 protein] (PMID 9533112)
- NR3C1 protein promotes the reaction [the compound binds to DRD1 protein] (PMID 11226678)
- the compound binds to and results in decreased activity of DRD1 protein (PMID 12617968, 19120057)
- [the compound binds to and results in decreased activity of DRD1 protein] which results in decreased susceptibility to A 86929 (PMID 8997599)
- [the compound binds to and results in decreased activity of DRD1 protein] which results in decreased susceptibility to adrogolide hydrochloride (PMID 8997599)
- [the compound binds to and results in decreased activity of DRD1 protein] which results in decreased susceptibility to Methamphetamine (PMID 18363855, 20340177)
- the compound inhibits the reaction [[[Apomorphine binds to and results in increased activity of DRD1 protein] co-treated with [Apomorphine binds to and results in increased activity of DRD2 protein]] results in decreased susceptibility to Pentylenetetrazole] (PMID 8103921)
- Verapamil inhibits the reaction [the compound binds to DRD1 protein] (PMID 9533112)
- the compound inhibits the reaction [Dronabinol results in increased phosphorylation of and results in increased activity of ELK1 protein] (PMID 11553284)
- the compound inhibits the reaction [1-(2-thienyl)-2-(methylamino)propane results in increased expression of FCGR2B mRNA] (PMID 30922767)
- the compound inhibits the reaction [1-(2-thienyl)-2-(methylamino)propane results in increased expression of FCGR3 mRNA] (PMID 30922767)
- the compound inhibits the reaction [Amphetamine results in increased expression of FOSB mRNA] (PMID 19710318)
- the compound inhibits the reaction [Methamphetamine results in increased expression of GFAP protein] (PMID 16088948)
- the compound inhibits the reaction [Dronabinol results in increased activity of MAPK1 protein] (PMID 11553284)
- the compound inhibits the reaction [[Oxidopamine co-treated with Levodopa] results in increased expression of MAPK1 protein] (PMID 19187092)
- the compound inhibits the reaction [Dronabinol results in increased activity of MAPK3 protein] (PMID 11553284)
- the compound inhibits the reaction [[Oxidopamine co-treated with Levodopa] results in increased expression of MAPK3 protein] (PMID 19187092)
- the compound inhibits the reaction [Methamphetamine results in increased expression of PLAT mRNA] (PMID 15659235)
- the compound inhibits the reaction [[Oxidopamine co-treated with Levodopa] results in increased expression of RPS6KA5 protein] (PMID 19187092)
- the compound inhibits the reaction [SK&F 82958 results in increased expression of RYR1 protein] (PMID 22504960)
- the compound inhibits the reaction [SK&F 82958 results in increased expression of RYR2 protein] (PMID 22504960)
- the compound inhibits the reaction [1-(2-thienyl)-2-(methylamino)propane results in decreased expression of SLC18A2 protein] (PMID 30922767)
- the compound inhibits the reaction [1-(2-thienyl)-2-(methylamino)propane results in decreased expression of SLC6A3 protein] (PMID 30922767)
- the compound inhibits the reaction [1-(2-thienyl)-2-(methylamino)propane results in decreased expression of TH protein] (PMID 30922767)
- the compound inhibits the reaction [Methamphetamine results in decreased expression of TH protein] (PMID 16088948)

Effects on cell and tissue processes:
- the compound inhibits the reaction [1-(2-thienyl)-2-(methylamino)propane results in decreased dopamine biosynthetic process], in Corpus Striatum (PMID 30922767)
- the compound inhibits the reaction [1-(2-thienyl)-2-(methylamino)propane results in increased dopamine catabolic process], in Corpus Striatum (PMID 30922767)
- the compound promotes the reaction [INS protein results in increased establishment of protein localization to plasma membrane], in 3T3-L1 Cells (PMID 30591588)
- the compound promotes the reaction [[INS protein results in increased establishment of protein localization to plasma membrane] which affects the localization of SLC2A4 protein], in 3T3-L1 Cells (PMID 30591588)
- the compound inhibits the reaction [1-(2-thienyl)-2-(methylamino)propane results in increased lipid catabolic process], in Corpus Striatum (PMID 30922767)
- the compound inhibits the reaction [1-(2-thienyl)-2-(methylamino)propane results in decreased locomotion involved in locomotory behavior] (PMID 30922767)
- the compound inhibits the reaction [decamethrin results in increased locomotory behavior] (PMID 25630971)
- the compound results in decreased locomotory behavior (PMID 25630971)
- A 68930 inhibits the reaction [[the compound co-treated with Dopamine] inhibits the reaction [[TNFSF11 protein co-treated with CSF1R protein] results in increased osteoclast differentiation]], in Bone Marrow, Macrophages, Cells, Cultured (PMID 21188452)
- [Dopamine co-treated with the compound] inhibits the reaction [[TNFSF11 protein co-treated with CSF1R protein] results in increased osteoclast differentiation], in Bone Marrow, Macrophages, Cells, Cultured (PMID 21188452)
- the compound inhibits the reaction [1-(2-thienyl)-2-(methylamino)propane results in increased protein oxidation], in Corpus Striatum (PMID 30922767)
- the compound inhibits the reaction [1-(2-thienyl)-2-(methylamino)propane results in increased reactive oxygen species biosynthetic process], in Corpus Striatum (PMID 30922767)

Compound: SCH 23390 (MeSH C534628)
